Changes in mRNA levels among various signalling pathway members following inhibition of FGFR activity
FGF signalling through RAS/MAPK and PI3K pathways regulates cell movement and gene expression in the chicken primitive streak without affecting E-cadherin expression. Katharine M Hardy, et al. BMC Dev Biol. 2011;11:20-20. PMC3071786, F6

Changes in mRNA levels among various signalling pathway members following inhibition of FGFR activity. Representative aspects of each pathway are presented to illustrate FGFR dependent changes in gene expression. Genes shown in green require FGF signalling for expression. Genes shown in gray are expressed in the primitive streak but expression is not dependent on FGF signalling. Red are genes upregulated following FGF signalling inhibition.

Automatic matches of the figure's words to Homo sapiens gene names (unchecked): FGF3, GPC4, SNAI2, HDAC8, FGF4, SPRED2, EOMES, ATF3, ZIC3, FGF18, FRS2, XBP1, ATF4, GRB2, CDX4, ELK3, DUSP6, SPRY1, SPRY3, SPRY2, PDGFRA, TBX4, AKT3, TBX6, POU3F1, NOTUM, SFRP2, APC, WNT3, CTNNB1, FZD4, FZD7, FZD8, FZD10, RHOA, CREBBP, SNW1, EDNRB
